Organism: Synechococcus sp. (strain CC9311)

Sub-pathway: L-threonine from L-aspartate
Step 4 of 5: Homoserine kinase, gene thrB (sync_1869), UniProt Q0I8Z9, EC 2.7.1.39
  L-homoserine + ATP = O-phospho-L-homoserine + ADP + H(+) [RHEA:13985]
  Location: Cytoplasm
  Function: Catalyzes the ATP-dependent phosphorylation of L-homoserine to L-homoserine phosphate.
  Evidence for the pathway: by sequence model

Pathway: L-threonine biosynthesis (amino-acid biosynthesis) in Synechococcus sp. (strain CC9311).
